Overall signaling pathway in rice during salt stress
Insights into genomics of salt stress response in rice. Kundan Kumar, et al. Rice (N Y). 2013;6:27. PMC4883734, F2

Overall signaling pathway in rice during salt stress. Salt stress evokes both osmotic and ionic stress. Osmotic stress signaling is transduced via ABA-dependent or ABA-independent pathway. ABA dependent pathway includes mitogen activated protein kinase (MAP Kinase) cascades, calcium-dependent protein kinases (CDPK), receptor-like kinases (RLK), SNF1-related protein kinases (SnRK), transcription factors (OsRAB1, MYC/MYB and OsNAC/SNAC) and micro RNAs. ABA-independent pathway includes transcription factors (OsDREB1 and OsDREB2) and stress related genes (OsPSY1, OsNCEDs). Ionic stress does signaling via Ca2+/PLC pathway and salt overly sensitive (SOS) pathway and Calmodulin (CaM) pathway. Ca2+ is sensed by Ca2+ sensor (OsCBL4) and the sensor activates calcineurin B-like protein kinase (OsCIPK24), which in turns activates Na+/H+ antiporter (OsSOS1), H+/Ca+ antiporter (OsCAX1), vacuolar H+/ATPase, vacuolar Na+/H+ exchangers (OsNHX1) and suppress K+/Na+ symporter (OsHKT1) to maintain ionic homeostasis under salt stress. Ca2+ also activates calmodulin (OsMSR2) which also activates vacuolar Na+/H+ exchanger (OsNHX1). Blue arrow indicates ABA dependent pathway, green arrow shows ABA-independent pathway, violet arrow shows ROS pathway, red arrow shows Ca2+/PLC pathway and orange arrow shows SOS pathway.
